EVX2: pathway-derived functional interactions
Reactome functional interaction network. Organism: Homo sapiens.

- EVX2 is acted on by [expression control] CTBP2, TCF12.